Pathway figure: Hinokiflavone induces apoptosis, cell cycle arrest and autophagy in chronic myeloid leukemia cells through MAPK/NFKB signaling pathway
Paper: Hinokiflavone induces apoptosis, cell cycle arrest and autophagy in chronic myeloid leukemia cells through MAPK/NF-κB signaling pathway. Xiang Qin, et al. BMC Complement Med Ther. 2022;22:100. PMC8988348, F6
Possible Homo sapiens genes, matched automatically to the figure's text: AIMP2, CDKN1A, CDK1, POLD1, WARS1, CCNB1, CCNB2, CCNB3, CRK, MAPK14, MAPK1, GRAP2, AHSA1, POLDIP2, MAPK11, MAPK12, MAPK13, NFKB1, MAPK8, MAPK9, MAPK10, PARP1, COL11A2, PARP2, PARP3, PARP4, PARP6, PARP8, PARP9, PARP10, PARP11, PARP12, PARP14, PARP15, PARP16, TNKS, TNKS2, TIPARP, DYNLL1, MAP1LC3A, GTF2H1, SQSTM1, KHDRBS1, NUP62, DCTN4

Caption: The mechanisms of HF against CML
